Sodium-solute symporter

Organism: Bacillus subtilis 168
Source: SubtiWiki functional category

Parent categories: Cellular processes > Transporters > Transporters/ other > Amino acid transporters

Genes and their functions:
- opuE (BSU_06660): compatible solute transport
   product: proline transporter
   localization: cell membrane (according to UniProt)
- putP (BSU_03220): proline uptake
   product: high affinity proline permease
   reaction: uptake of proline coupled to the uptake of sodium ions
   localization: cell membrane (according to UniProt)
- yhjB (BSU_10450): unknown
- yodF (BSU_19580): unknown
   reaction: in some database, the protein is annotated as being similar to proline permease, however, it is not involved in proline transport [PMID 24142252]
   localization: membrane [PMID 18763711]
- ywcA (BSU_38240): unknown
   reaction: the protein is involved in acetate transport [PMID 26060272]; the protein is not involved in proline transport [PMID 24142252]
   localization: cell membrane (according to UniProt)
